Causal activity model. Organism: Danio rerio.

1. activity of ciao3 [mutant phenotype: PMID 31677554]
   part of: regulation of angiogenesis [PMID 31677554]

Gene products: ciao3

Model: enabled by narfl Drer